# glucagon-like peptide 2 receptor
KEGG ortholog K04582
Symbol: GLP2R

## Pathways
- Neuroactive ligand-receptor interaction (map04080)

## Functional classification
- KEGG Orthology (KO) > Brite Hierarchies > Protein families: signaling and cellular processes > G protein-coupled receptors
- G protein-coupled receptors > Secretin receptor family > Pancreatic peptide > Glucagon

## Genes in model organisms
- Homo sapiens (human): GLP2R
- Mus musculus (house mouse): Glp2r
- Rattus norvegicus (rat): Glp2r
- Danio rerio (zebrafish): glp2r

## Cross-references
- GO: 0004967

## References
- Munroe DG et al. Prototypic G protein-coupled receptor for the intestinotrophic factor glucagon-like peptide 2. Proc Natl Acad Sci U S A 96:1569-73 (1999) PMID:9990065
